MNXR176917: RXN-6641.c

Reaction: CPD-6262 + L-glutamate = S-Substituted-Glutathione + H2O
Not balanced or not checked.
EC numbers: 3.4.19.9 (folate gamma-glutamyl hydrolase)

The same reaction in each source database:
- ModelSEED rxn24182 (RXN-6641.c): H2O + S-Substituted-Glutathione = L-Glutamate + CPD-6262
- ModelSEED rxn24183 (RXN-6641.v): H2O + S-Substituted-Glutathione = L-Glutamate + CPD-6262
